Reaction: Fructoselysine 6-phosphate + H2O <=> L-Lysine + D-Glucose 6-phosphate
KEGG reaction R08125

## Equation
Fructoselysine 6-phosphate + H2O <=> L-Lysine + D-Glucose 6-phosphate

## Compounds
  H2O (C00001, H2O)
  L-Lysine (C00047, C6H14N2O2)
  D-Glucose 6-phosphate (C00092, C6H13O9P)
  Fructoselysine 6-phosphate (C16489, C12H25N2O10P)

## Substrate-product pairs
  L-Lysine / Fructoselysine 6-phosphate (RC00053)
  D-Glucose 6-phosphate / Fructoselysine 6-phosphate (RC01805)

## Enzymes
  (EC 3.5.-.-)

## Orthologs
  fructoselysine 6-phosphate deglycase (frlB, K10708): E. coli frlB

## Cross-references
  RHEA: 28385
